Receptor: CadN
Organism: Drosophila melanogaster
Protein name: Neural-cadherin

Ligands in cell-cell communication lists:
1. CadN (Neural-cadherin): listed by FlyPhoneDB, FlyPhoneDB2; other; high rank; annotation
2. Ag5r2: listed by FlyPhoneDB2; other; moderate rank; prediction
3. BthD (Selenoprotein BthD): listed by FlyPhoneDB2; other; low rank; prediction
4. CG11170: listed by FlyPhoneDB2; other; low rank; prediction
5. CG16995: listed by FlyPhoneDB2; other; moderate rank; prediction
6. CG31145 (Extracellular serine/threonine protein CG31145): listed by FlyPhoneDB2; other; low rank; prediction
7. CG42780: listed by FlyPhoneDB2; other; moderate rank; prediction
8. CG9849 (PRADC1-like protein): listed by FlyPhoneDB2; other; low rank; prediction
9. CadN2 (Putative neural-cadherin 2): listed by FlyPhoneDB2; other; moderate rank; prediction
10. alphaTry (Trypsin alpha): listed by FlyPhoneDB2; other; moderate rank; prediction
11. deltaTry (Trypsin delta): listed by FlyPhoneDB2; other; moderate rank; prediction